One subsystem of iYL1228, a genome-scale metabolic model of Klebsiella pneumoniae subsp. pneumoniae MGH 78578: 38 reactions and 76 genes.

reaction | equation | compartment | EC | gene rule | PMID
ATP synthase (four protons for one ATP) (periplasm) | ADP C10H12N5O10P2 [cytosol] + 4 H+ [periplasm] + Phosphate [cytosol] <=> ATP C10H12N5O13P3 [cytosol] + H2O [cytosol] + 3 H+ [cytosol] | several | 3.6.3.14 | (atpF and atpD and atpI and atpA and atpB and atpG and atpE and atpH and atpC) or (atpF and atpD and atpA and atpB and atpG and atpE and atpH and atpC) | -
Cytochrome oxidase bd (ubiquinol-8: 2 protons) (periplasm) | 2 H+ [cytosol] + 0.5 O2 [cytosol] + Ubiquinol-8 [cytosol] => H2O [cytosol] + 2 H+ [periplasm] + Ubiquinone-8 [cytosol] | several | - | cydB and cydA | -
Cytochrome oxidase bo3 (ubiquinol-8: 4 protons) (periplasm) | 4 H+ [cytosol] + 0.5 O2 [cytosol] + Ubiquinol-8 [cytosol] => H2O [cytosol] + 4 H+ [periplasm] + Ubiquinone-8 [cytosol] | several | - | cyoD and cyoA and cyoC and cyoB | -
Formate dehydrogenase (quinone-8) (periplasm) | Formate [periplasm] + 2 H+ [cytosol] + Ubiquinone-8 [cytosol] => CO2 [cytosol] + H+ [periplasm] + Ubiquinol-8 [cytosol] | several | 1.2.2.1 | (fdnI and fdnG and fdnH) or (fdoG and fdoI and fdoH) | -
Glycerol-3-phosphate dehydrogenase (ubiquinone-8) | Glycerol 3-phosphate + Ubiquinone-8 => Dihydroxyacetone phosphate + Ubiquinol-8 | cytosol | - | glpD or (glpB and glpA and glpC) | -
Glucose dehydrogenase (ubiquinone-8 as acceptor) (periplasm) | D-Glucose [periplasm] + H2O [periplasm] + Ubiquinone-8 [cytosol] => D-Gluconate [periplasm] + H+ [periplasm] + Ubiquinol-8 [cytosol] | several | - | gcd or yliI | -
Hydrogenase (ubiquinone-8: 2 protons) (periplasm) | Hydrogen [cytosol] + 2 H+ [cytosol] + Ubiquinone-8 [cytosol] => 2 H+ [periplasm] + Ubiquinol-8 [cytosol] | several | - | hycG and hycE and hycD and hycF and hycB and hycC | -
L-Lactate dehydrogenase (ubiquinone) | L-Lactate + Ubiquinone-8 => Pyruvate + Ubiquinol-8 | cytosol | 1.1.2.3 | lldD | -
Pyruvate oxidase | H2O + Pyruvate + Ubiquinone-8 => Acetate + CO2 + Ubiquinol-8 | cytosol | - | poxB | -
NADH dehydrogenase (ubiquinone-8 & 3 protons) (periplasm) | 4 H+ [cytosol] + NADH [cytosol] + Ubiquinone-8 [cytosol] => 3 H+ [periplasm] + NAD+ [cytosol] + Ubiquinol-8 [cytosol] | several | 1.6.5.3 | nuoM and nuoJ and nuoB and nuoN and nuoF and nuoI and nuoK and nuoC and nuoG and nuoH and nuoA and nuoE and nuoL | -
NADH dehydrogenase (ubiquinone-8 ) | H+ + NADH + Ubiquinone-8 => NAD+ + Ubiquinol-8 | cytosol | - | ndh | -
NADPH Quinone Reductase (Ubiquinone-8) | H+ + NADPH + Ubiquinone-8 => NADP+ + Ubiquinol-8 | cytosol | - | mdaB | -
D-lactate dehydrogenase | D-Lactate + Ubiquinone-8 => Pyruvate + Ubiquinol-8 | cytosol | - | dld | -
NAD transhydrogenase | NAD+ + NADPH => NADH + NADP+ | cytosol | 1.6.1.3, 1.6.1.2, 1.6.1.1 | udhA or (pntB and pntA) | -
Nitrate reductase (Ubiquinol-8) (periplasm) | 2 H+ [cytosol] + Nitrate [cytosol] + Ubiquinol-8 [cytosol] => H2O [cytosol] + 2 H+ [periplasm] + Nitrite [cytosol] + Ubiquinone-8 [cytosol] | several | - | (narG and narJ and narI and narH) or (narW and narV and narY and narZ) | -
Nitrite Reductase (NADH) | 5 H+ + 3 NADH + Nitrite => 2 H2O + 3 NAD+ + Ammonium | cytosol | 1.7.1.4, 1.7.1.15 | nirB and nirD | -
Quinol monooxygenase (Ubiquinol-8) | 2 O2 + Ubiquinol-8 => 2 H+ + 2 Superoxide anion + Ubiquinone-8 | cytosol | - | ygiN | -
Polyphosphate kinase | ATP C10H12N5O13P3 + Diphosphate <=> ADP C10H12N5O10P2 + Inorganic triphosphate | cytosol | - | ppk | -
Polyphosphate kinase | ATP C10H12N5O13P3 + Phosphate <=> ADP C10H12N5O10P2 + Diphosphate | cytosol | - | ppk | -
NAD(P) transhydrogenase (periplasm) | 2 H+ [periplasm] + NADH [cytosol] + NADP+ [cytosol] => 2 H+ [cytosol] + NAD+ [cytosol] + NADPH [cytosol] | several | 1.6.1.1 | pntB and pntA | -
Succinate dehydrogenase (irreversible) | Ubiquinone-8 + Succinate => Fumarate + Ubiquinol-8 | cytosol | - | sdhB and sdhD and sdhC and sdhA | -
Thioredoxin reductase (NADPH) | H+ + NADPH + Oxidized thioredoxin => NADP+ + Reduced thioredoxin | cytosol | 1.8.1.9, 1.6.4.5 | (trxB and trxA) or trxC | -
Dimethyl sulfoxide reductase (Menaquinol 8) | Dimethyl sulfoxide + Menaquinol 8 => Dimethyl sulfide + H2O + Menaquinone 8 | cytosol | - | dmsA and dmsC and dmsB | -
Formate Dehydrogenase (menaquinone-8) (periplasm) | Formate [periplasm] + 2 H+ [cytosol] + Menaquinone 8 [cytosol] => CO2 [cytosol] + H+ [periplasm] + Menaquinol 8 [cytosol] | several | 1.2.2.1 | (fdoG and fdoI and fdoH) or (fdnI and fdnG and fdnH) | -
Nitrate reductase (Menaquinol-8) (periplasm) | 2 H+ [cytosol] + Menaquinol 8 [cytosol] + Nitrate [cytosol] => H2O [cytosol] + 2 H+ [periplasm] + Menaquinone 8 [cytosol] + Nitrite [cytosol] | several | - | (narV and narW and narY and narZ) or (narG and narJ and narI and narH) | -
Glycerol-3-phosphate dehydrogenase (menaquinone-8) | Glycerol 3-phosphate + Menaquinone 8 => Dihydroxyacetone phosphate + Menaquinol 8 | cytosol | - | glpB and glpA and glpC | -
Quinol monooxygenase (menaquinol 8) | Menaquinol 8 + 2 O2 => 2 H+ + Menaquinone 8 + 2 Superoxide anion | cytosol | - | ygiN | -
L-Lactate dehydrogenase (menaquinone) | L-Lactate + Menaquinone 8 => Menaquinol 8 + Pyruvate | cytosol | 1.1.2.3 | lldD | -
Trimethylamine N-oxide reductase (menaquinol 8) | H+ + Menaquinol 8 + Trimethylamine N-oxide => H2O + Menaquinone 8 + Trimethylamine | cytosol | - | dmsC and dmsA and dmsB | -
NADH dehydrogenase (menaquinone-8 & 0 protons) | H+ + Menaquinone 8 + NADH => Menaquinol 8 + NAD+ | cytosol | - | ndh | -
NADH dehydrogenase (menaquinone-8 & 3 protons) (periplasm) | 4 H+ [cytosol] + Menaquinone 8 [cytosol] + NADH [cytosol] => 3 H+ [periplasm] + Menaquinol 8 [cytosol] + NAD+ [cytosol] | several | 1.6.5.3 | nuoM and nuoJ and nuoB and nuoN and nuoF and nuoI and nuoK and nuoC and nuoG and nuoH and nuoA and nuoE and nuoL | -
NADPH Quinone Reductase (Menaquinone-8) | H+ + Menaquinone 8 + NADPH => Menaquinol 8 + NADP+ | cytosol | - | mdaB | -
Dimethyl sulfoxide reductase (Demethylmenaquinol 8) | 2-Demethylmenaquinol 8 + Dimethyl sulfoxide => 2-Demethylmenaquinone 8 + Dimethyl sulfide + H2O | cytosol | - | dmsA and dmsC and dmsB | -
Glycerol-3-phosphate dehydrogenase (demethylmenaquinone-8) | 2-Demethylmenaquinone 8 + Glycerol 3-phosphate => 2-Demethylmenaquinol 8 + Dihydroxyacetone phosphate | cytosol | 1.1.99.5 | glpB and glpA and glpC | -
Trimethylamine N-oxide reductase (demethylmenaquinol 8) | 2-Demethylmenaquinol 8 + H+ + Trimethylamine N-oxide => 2-Demethylmenaquinone 8 + H2O + Trimethylamine | cytosol | - | dmsA and dmsC and dmsB | -
NADH dehydrogenase (demethylmenaquinone-8 & 3 protons) (periplasm) | 2-Demethylmenaquinone 8 [cytosol] + 4 H+ [cytosol] + NADH [cytosol] => 2-Demethylmenaquinol 8 [cytosol] + 3 H+ [periplasm] + NAD+ [cytosol] | several | 1.6.5.3 | nuoM and nuoJ and nuoB and nuoN and nuoF and nuoI and nuoC and nuoK and nuoG and nuoH and nuoA and nuoE and nuoL | -
NADH dehydrogenase (demethylmenaquinone-8 & 0 protons) | 2-Demethylmenaquinone 8 + H+ + NADH => 2-Demethylmenaquinol 8 + NAD+ | cytosol | - | ndh | -
NADPH Quinone Reductase (2-Demethylmenaquinone-8) | 2-Demethylmenaquinone 8 + H+ + NADPH => 2-Demethylmenaquinol 8 + NADP+ | cytosol | - | mdaB | -

Subsystem: Oxidative Phosphorylation